6 reactions in ModelSEED biochemistry, ordered through shared intermediates.

1. rxn00338 | L-aspartate:oxygen oxidoreductase | O2 + L-Aspartate => H2O2 + Iminoaspartate | EC 1.4.3.16
2. rxn02988 | glycerone phosphate:iminosuccinate alkyltransferase (cyclizing) | Glycerone-phosphate + Iminoaspartate => 2 H2O + Phosphate + H+ + Quinolinate | EC 2.5.1.72
3. rxn02402 | Nicotinate-nucleotide:pyrophosphate phosphoribosyltransferase (carboxylating) | CO2 + PPi + Nicotinate ribonucleotide <=> 2 H+ + PRPP + Quinolinate | EC 2.4.2.19
4. rxn02155 | ATP:nicotinamide-nucleotide adenylyltransferase | ATP + H+ + Nicotinate ribonucleotide <=> PPi + Deamido-NAD | EC 2.7.7.1, 2.7.7.18; dG'0 -2.1 +/- 1.8 kcal/mol (dGPredictor)
5. rxn00138 | deamido-NAD+:ammonia ligase (AMP-forming) | ATP + NH3 + Deamido-NAD <=> NAD + PPi + AMP + H+ | EC 6.3.1.5, 6.3.5.1; dG'0 -4.7 +/- 0.7 kcal/mol (eQuilibrator)
6. rxn00190 | Deamido-NAD+:L-glutamine amido-ligase (AMP-forming) | H2O + ATP + L-Glutamine + Deamido-NAD <=> NAD + PPi + AMP + L-Glutamate + H+ | EC 6.3.5.1; dG'0 -9.3 +/- 0.8 kcal/mol (eQuilibrator)

Name of this MetaCyc pathway: NAD de novo biosynthesis I (from aspartate)
Classes: NAD Biosynthesis; NAD Metabolism; Cofactor, Prosthetic Group, Electron Carrier, and Vitamin Biosynthesis
Contained in: aspartate superpathway